Events in order:
1. Molecular initiating event: Inhibition to Microsomal Triglyceride Transfer Protein [molecular level]
2. Key event: reduced efflux of lipid [cellular level]
3. Key event: Increase, lipid accumulation [tissue level]
4. Adverse outcome: Increase, Liver steatosis [organ level]
5. Adverse outcome: Increase, small intestine steatosis [organ level]

Causal links:
- Inhibition to Microsomal Triglyceride Transfer Protein leads to reduced efflux of lipid (adjacent, evidence high, quantitative understanding moderate)
- reduced efflux of lipid leads to Increase, lipid accumulation (adjacent, evidence high, quantitative understanding high)
- Increase, lipid accumulation leads to Increase, Liver steatosis (adjacent, evidence moderate, quantitative understanding moderate)
- Increase, lipid accumulation leads to Increase, small intestine steatosis (adjacent)

Prototypical stressors: Lomitapide (CAS 182431-12-5)

Life stages: Adults (moderate)
Sex: Mixed (moderate)

Name: Inhibition to Microsomal Triglyceride Transfer Protein Leads to Steatosis
Adverse outcome pathway 653, AOP-Wiki

Abstract:
This document outlines the development of an AOP linking the MIE of inhibition to Microsomal Triglyceride Transfer Protein (MTP) to (multiorgan) steatosis. The AOP maps the molecular initiating event (MTP inhibition) to the primary key event of reduced lipid efflux. This disruption branches into tissue-specific lipid accumulation in the liver and small intestine, ultimately resulting in hepatic and intestinal steatosis.

Regulatory relevance (Increase, Liver steatosis):
Steatosis is a regulatory endpoint and has been used as an endpoint in many US EPA assessments, including IRIS assessments.

Known modulating factors:
Modulating Factor (MF) | Influence or Outcome | KER(s) involved
sex | |